A compound

## Properties
Formula: C22H21Cl3N4O
Exact mass: 462.0781
Mol weight: 463.78

## Pathways
1,2-Diphenyl substitution family (map07112)

The compound described above: SR 141716
KEGG compound C14319
Also called: Rimonabant

## Comment
Same as: D05731

## Cross-references
CAS: 168273-06-1
PubChem: 17395319
ChEBI: 34967
PDB-CCD: AY6[PDBj]
J-GLOBAL: J649.754C
